[DsrC protein]-S-sulfo-L-cysteine/L-cysteine (cpd42181) in ModelSEED biochemistry

Formed in:
- 3 H2O + 3 Sulfur-Acceptors + [DsrC protein]-S-sulfanyl-L-cysteine/L-cysteine <=> H+ + 3 Donor-H2 + [DsrC protein]-S-sulfo-L-cysteine/L-cysteine (rxn52387)
Consumed in:
- [DsrC protein]-S-sulfo-L-cysteine/L-cysteine <=> H+ + Sulfite + [DsrC protein]-disulfide (rxn52388)